Curated lipid reactions of one Homo sapiens enzyme (SwissLipids):

1. H2O + Ganglioside GM2 => N-acetyl-beta-D-galactosamine + α-N-acetylneuraminyl-(2→3)-β-D-galactosyl-(1→4)-β-D-glucosyl-(1↔1)-ceramide (RHEA:47969)
2. H2O + Ganglioside GM2 (d18:1) => N-acetyl-beta-D-galactosamine + Ganglioside GM3 (d18:1) (RHEA:47941)

The entry described above is HEXA-HEXB (Beta-hexosaminidase subunit alpha, P06865, P07686), Homo sapiens.